Equation: (8S)-8-amino-7-oxononanoate + L-lysine = (7R,8S)-7,8-diammoniononanoate + (S)-2-amino-6-oxohexanoate
Left side:
- (8S)-8-amino-7-oxononanoate [(8S)-8-amino-7-oxononanoic acid zwitterion]: CHEBI:149468; formula C9H17NO3, charge 0; SMILES C[C@H]([NH3+])C(=O)CCCCCC(=O)[O-]
- L-lysine [L-lysinium(1+)]: CHEBI:32551; formula C6H15N2O2, charge 1; SMILES [NH3+]CCCC[C@H]([NH3+])C(=O)[O-]
Right side:
- (7R,8S)-7,8-diammoniononanoate: CHEBI:149469; formula C9H21N2O2, charge 1; SMILES C[C@H]([NH3+])[C@H]([NH3+])CCCCCC(=O)[O-]
- (S)-2-amino-6-oxohexanoate [L-allysine zwitterion]: CHEBI:58321; formula C6H11NO3, charge 0; SMILES [NH3+][C@@H](CCCC=O)C(=O)[O-]
Reaction SMILES (left to right): C[C@H]([NH3+])C(=O)CCCCCC(=O)[O-].[NH3+]CCCC[C@H]([NH3+])C(=O)[O-]>>C[C@H]([NH3+])[C@H]([NH3+])CCCCCC(=O)[O-].[H]C(=O)CCC[C@H]([NH3+])C(=O)[O-]
Status: approved, chemically balanced.

Enzymes curated in Swiss-Prot (1 proteins, 1 organisms):
- Bacillus subtilis (strain 168): bioK (P53555; experimental; PMID:15880481)

Literature: PMID:15880481

Enzyme classification: EC 2.6.1.105, lysine--8-amino-7-oxononanoate transaminase
Cross-references: KEGG R10699; MetaCyc RXN-14930
Rhea entry RHEA:26329.
